Regulon: GAT1 regulon (part 1 of 4)
Species: Saccharomyces cerevisiae S288c
Database: YEASTRACT+
Systematic name: YFL021W
Product: Gat1p
Targets: 3959 genes: 141 with DNA binding evidence, 3910 with expression evidence, 92 with both
Sign: positive means that the factor raises the gene's expression

Chip-on-chip (direct evidence; Lee 2002, PMID 12399584). Strain S288c. Condition: YPD medium; mid-log phase. Genes bound (16):
OPY1, BIK1, TRS23, PMP3, UBC8, PMI40, RTS3, ARP1, SPL2, RGD3, XBP1, NNF1, ECM16, INP53, RHO1, YPR203W

ChIP (direct evidence; Georis 2009, PMID 19104072). Strain 25T0b, FV090, FV069, FV076, 03740c, 03803c. Condition: YNB-glutamine medium treated with rapamycin (0.2 microg/ml) for 30 min. Genes bound (1):
DAL5

ChIP (direct evidence; Georis 2009, PMID 19104072). Strain TB123, FV018, FV036, FV041. Condition: YNB-glutamine medium treated with rapamycin (0.2 microg/ml) for 30 min. Genes bound (1):
GAP1

ChIP (direct evidence; Georis 2009, PMID 19380492). Strain S288c. Condition: Exponential-phase cells cultivated in synthetic growth medium containing 0.1% proline as nitrogen source. Genes bound (1):
UGA4

ChIP (direct evidence; Georis 2009, PMID 19380492). Strain S288c. Condition: glutamine/proline. Genes bound (1):
GAT1

ChIP (direct evidence; Leverentz 2009, PMID 19574222). Strain S288c. Genes bound (1):
PUT1

ChIP (direct evidence; Georis 2011, PMID 20974806). Strain S288c. Condition: Rapamycin treatment. Genes bound (1):
DAL5

ChIP (direct evidence; Georis 2011, PMID 22039046). Strain S288c. Condition: Rapamycin treatment. Genes bound (1):
GDH2

EMSA (direct evidence; Hong 2018, PMID 29620523). Strain FY4. Condition: Cells cultured in ammonium-limited chemostats. Genes bound (2):
DAL80, MEP2

ChIP (direct evidence; Sato 2021, PMID 33624780). Strain X2180-1B. Condition: Nitrogen starved cells (Cells were grown in YPD medium to an early logarithmic phase. For nitrogen starvation, cells were washed once and further cultured for 6 h in SD-N ((0.17% yeast nitrogen base without amino acids and ammonium sulfate, and 2% glucose)). Genes bound (1):
AVT4

Chip-on-chip (direct evidence; Harbison 2004, PMID 15343339). Strain S288c. Genes bound (85):
SLM6, MRPL37, YCR018C-A, MAK32, HMRA2, GUD1, AIM6, ENA1, RSM10, YDR042C, OCA6, DOS2, SHU2, PET100, TVP23, SSS1, MKC7, TAF12, CPP2, HIM1, YFT2, PRP3, VPS3, URC2, SPS2,
CAN1, NPR2, NOP16, MEI4, EPL1, BUD27, RPN14, ERG26, ENV11, UPF3, RNR4, CRM1, SLH1, YHI9, LIN1, REC104, OYE2, IST3, DAL2, OPT1, PEX2, GZF3, CAL4, CPA2, YMR1,
PTR2, UBP11, BAS1, IZH3, FRE8, RPS0B, OSW2, VPS63, YPT6, YLR302C, ARG81, TAF13, STB4, ATP25, FPY1, MRPL24, TAF7, MTF1, ROY1, YNL143C, MEP2, GPI15, RLP7, DOM34, MSO1,
CSS3, SLP1, BMS1, YPL216W, POS5, CYS3, SEA4, ARG3, EXO70, YDR210C-D

Chip-on-chip (direct evidence; Workman 2006, PMID 16709784). Strain S288c. Genes bound (33):
PAT1, PTC6, VHS1, MET32, CHL4, PSP1, NIC96, TOM71, ARP1, GND1, ASG7, SGM1, GEP5, CCW12, HOG1, RAD10, GIM5, TDA9, VPS20, SIP5, ELP6, MRPS12, RTG1, TFC7, YPL247C,
ATS1, FUN30, SYN8, DEP1, RFT1, DSF2, TIM54, YDR246W-A

Microarray analysis - wt vs TF mutant (indirect evidence; Shamji 2000, PMID 11137008). Strain S288c. Condition: 30 min 50 nM treatment with rapamycin in YPD. Genes positively regulated (14):
DUR12, AGP1, GDH2, UGA4, PRB1, UGA1, PUT2, CPS1, GAP1, PUT1, MEP2, DIP5, CAR1, GLN1

Northern blot - wt vs TF mutant (indirect evidence; Crespo 2001, PMID 11457832). Strain S288c. Condition: Rapamycin treatment. Genes positively regulated (1):
ENA1

lacZ - wt vs TF mutant (indirect evidence; Riego 2002, PMID 12054566). Strain S288c. Condition: MM (2% ethanol) medium. Genes positively regulated (1):
GDH1

Northern blot - wt vs TF mutant (indirect evidence; Oliveira 2003, PMID 12489124). Strain P40-1B. Condition: Cells grown in YNBGlu medium with 0.2% proline as the sole nitrogen source. Genes positively regulated (1):
ASP3-1

Northern blot - wt vs TF mutant (indirect evidence; Oliveira 2003, PMID 12489124). Strain P40-1B. Condition: Nitrogen starvation; exponential cells grown in YNBGlu medium containing 0.9% ammonium sulphate or 0.2% proline as the sole nitrogen source washed and incubated in a 3% glucose solution for 2 h. Genes positively regulated (1):
ASP3-1

Northern blot WT vs TF deletion mutant (indirect evidence; Oliveira 2003, PMID 12489124). Strain FY1679-28C. Condition: Cells grown in YNBGlu medium with 0.2% proline as the sole nitrogen source. Genes positively regulated (1):
ASP3-1

Northern blot WT vs TF deletion mutant (indirect evidence; Oliveira 2003, PMID 12489124). Strain FY1679-28C. Condition: Nitrogen starvation; exponential cells grown in YNBGlu medium containing 0.9% ammonium sulphate or 0.2% proline as the sole nitrogen source washed and incubated in a 3% glucose solution for 2 h. Genes positively regulated (1):
ASP3-1

lacZ - wt vs TF mutant (indirect evidence; Saxena 2003, PMID 12796300). Strain S288c. Condition: Glutamate - yeast cells were grown in minimal medium containing glutamate (Glt, 0.1%). Genes positively regulated (1):
PUT1

RT-PCR - wt vs TF mutant (indirect evidence; Oliveira 2005, PMID 15780659). Strain S288c. Condition: cells grown in sucrose-proline medium to exponential phase. Genes negatively regulated (1):
SUC2

lacZ - wt vs TF mutant (indirect evidence; Rubio-Texeira 2007, PMID 17254574). Strain CKY835. Condition: Cells grown at 24 .C in minimal medium with glutamate as nitrogen source. Genes negatively regulated (1):
CIT2

lacZ - wt vs TF mutant (indirect evidence; Rubio-Texeira 2007, PMID 17254574). Strain CKY835. Condition: Cells grown at 24 .C in minimal medium with glutamine as nitrogen source. Genes negatively regulated (1):
CIT2

lacZ - wt vs TF mutant (indirect evidence; Rubio-Texeira 2007, PMID 17254574). Strain CKY835. Condition: Cells grown at 24 .C in minimal medium with ammonia as nitrogen source. Genes positively regulated (1):
GAP1

lacZ - wt vs TF mutant (indirect evidence; Rubio-Texeira 2007, PMID 17254574). Strain CKY835. Condition: Cells grown at 24 .C in minimal medium with glutamate as nitrogen source. Genes positively regulated (1):
GAP1

lacZ - wt vs TF mutant (indirect evidence; Rubio-Texeira 2007, PMID 17254574). Strain CKY835. Condition: Cells grown at 24 .C in minimal medium with glutamine as nitrogen source. Genes positively regulated (1):
GAP1

lacZ - wt vs TF mutant (indirect evidence; Luzzani 2007, PMID 17975075). Strain SIGMA1278b. Condition: wt versus gat1DELTA minimal media with proline as nitrogen source and glucose. Genes negatively regulated (1):
UGA4

lacZ - wt vs TF mutant (indirect evidence; Luzzani 2007, PMID 17975075). Strain SIGMA1278b. Condition: wt versus gat1DELTA minimal media with proline as nitrogen source and glucose, supplemented with 0.1mM GABA. Genes positively regulated (1):
UGA4

Northern blot - wt vs TF mutant (indirect evidence; Georis 2008, PMID 18245087). Strain S288c. Condition: glutamine. Genes positively regulated (1):
DAL5

RT-PCR - wt vs TF mutant (indirect evidence; Georis 2009, PMID 19104072). Strain FV023. Condition: YNB-glutamine medium treated with rapamycin (0.2 microg/ml) for 30 min. Genes positively regulated (1):
DAL5

RT-PCR - wt vs TF mutant (indirect evidence; Georis 2009, PMID 19380492). Strain S288c. Condition: Exponential-phase cells cultivated in synthetic growth medium containing 0.1% proline as nitrogen source. Genes positively regulated (2):
DAL80, GAP1

GFP - wt vs TF mutant (indirect evidence; Neklesa 2009, PMID 19521502). Strain BY4743. Condition: 15 hour growth in YPD medium containing 20 ng/mL of rapamycin. Genes positively regulated (1):
DAL80

GFP - wt vs TF mutant (indirect evidence; Neklesa 2009, PMID 19521502). Strain BY4743. Condition: 4 hour growth in N-free medium. Genes positively regulated (1):
DAL80

Microarray analysis - WT vs TF Deletion (indirect evidence; Reimand 2010, PMID 20385592). Strain BY4741; S288C; R1158. Condition: Standard YPD conditions Dataset ewxtracted from The Longhorn Array Database (LAD). Transcription factor gene deletion. Genes positively regulated (28):
FES1, PGS1, GCS1, GGC1, SEC7, YFL068W, GAT1, RTS3, YHR219W, MHO1, BAT2, ERO1, UBX2, YMR027W, DSK2, CAF120, RRG9, DMA2, YDJ1, MCH4, WSC3, STI1, WHI2, MCT1, SSU1,
SWI1, YAR062W, PIN4

Microarray analysis - WT vs TF Deletion (indirect evidence; Reimand 2010, PMID 20385592). Strain BY4741; S288C; R1158. Condition: Standard YPD conditions Dataset ewxtracted from The Longhorn Array Database (LAD). Transcription factor gene deletion. Genes negatively regulated (31):
RPL35B, UBX3, NUR1, PHM6, CTS2, APA2, YGL188C, CGR1, POP6, ACB1, YGR164W, SPL2, PIG2, RFA3, SFC1, RQT4, COX17, FYV7, SMD3, ASP3-1, ASP3-2, TMA7, RPS28B, ATP18, MRPL39,
RCH1, COX7, YNR048W, YPL142C, YPR071W, SNX4

Northern blot - wt vs TF mutant (indirect evidence; Huang 2010, PMID 20817754). Strain S288c. Condition: Rapamycin treatment. Genes positively regulated (1):
ASP3-1

Northern blot - wt vs TF mutant (indirect evidence; Huang 2010, PMID 20817754). Strain S288c. Condition: Without NH4+. Genes positively regulated (1):
ASP3-1

RT-PCR - wt vs TF mutant (indirect evidence; Georis 2011, PMID 22039046). Strain S288c. Condition: Rapamycin treatment. Genes positively regulated (2):
DAL5, DAL80

RT-PCR - wt vs TF mutant (indirect evidence; Lee 2013, PMID 23651256). Strain S288c. Condition: BY4741 gat1DELTA and gln3DELTAgat1DELTA cells cultured in YPD medium until early exponential phase and then treated with 0.2 microg ml−1 rapamycin (Rap) for 1 h. Genes positively regulated (3):
ARO10, ARO80, ARO9

RT-PCR - wt vs TF mutant (indirect evidence; Fayyadkazan 2014, PMID 24644271). Strain S288c. Condition: cells grown in YPD medium and then treated with rapamycin o transferred to proline medium. Genes positively regulated (3):
DAL5, GAP1, MEP2

RT-PCR - wt vs TF mutant (indirect evidence; Georis 2015, PMID 26259534). Strain S288c. Condition: cells grown in YNB medium with glutamine with (Rap) or without (Gln) rapamycin treatment. DAL5 mRNA levels were quantified by quantitative RT-PCR with primer pair DAL5O1-O2. Genes positively regulated (1):
DAL5

RT-PCR - wt vs TF mutant (indirect evidence; Fayyad-Kazan 2016, PMID 26419331). Strain S288c. Condition: cells were grown in am or ammonium and glutamine medium. Genes positively regulated (1):
DAL5

RT-PCR - wt vs TF mutant (indirect evidence; Fayyad-Kazan 2016, PMID 26419331). Strain S288c. Condition: SBS21 (gat1 DELTA) and FV365 (gdh1 DELTA gat1 DELTA) grown in proline medium vs proline medium supplemented with ammonium (effect only observed for this last condition). Genes positively regulated (1):
GAL1

RT-PCR - wt vs TF mutant (indirect evidence; Bernard 2015, PMID 26649943). Strain S288c. Condition: Nitrogen starvation. Genes positively regulated (4):
ATG9, ATG32, ATG29, ATG8

RT-PCR - wt vs TF mutant (indirect evidence; Zhao 2016, PMID 26899143). Strain S288c. Condition: YNB medium, with glutamine or proline. Genes positively regulated (14):
DUR12, UGA4, CAN1, UGA1, DUR3, DAL1, DAL4, DAL2, DAL3, DAL5, PUT1, PUT4, CAR1, UGA2

GFP - wt vs TF mutant (indirect evidence; Milias-Argeitis 2016, PMID 26967983). Strain S288c. Condition: Gln+Rap shift. Genes negatively regulated (1):
GZF3

RT-PCR - wt vs TF mutant (indirect evidence; Chen 2017, PMID 27908775). Strain S288c. Condition: YS58 strain with plasmid containing GAT1 ORF of MT2 or YS58 strains cloned into SalI and XbaI of ADH1 promoter and terminator cloned into Escherichia coli-Yeast shuttle vector - Overexpression of GLN3; cells grown in synthetic complete medium. Genes positively regulated (5):
ARO10, ARO80, GAT1, ARO9, GAP1

RT-PCR - wt vs TF mutant (indirect evidence; Chen 2017, PMID 27908775). Strain YS58. Condition: wt and GAT1 (gene from MT2 strain) over-expressing strains were grown for 12, 24, 48 and 72 hours in medium used for fermentation containing 30 g/L glucose, 0.5 g/L MgSO4·7H2O, 0.5 g/L KH2PO4, and 5 g/L L-phenylalanine (l-Phe), as a sole nitrogen source. Genes positively regulated (5):
ARO10, ARO80, GAT1, ARO9, GAP1

RT-PCR - wt vs TF mutant (indirect evidence; Chen 2017, PMID 27908775). Strain YS58. Condition: wt and GAT1 (gene from YS58 strain) over-expressing strains were grown for 12, 24, 48 and 72 hours in medium used for fermentation containing 30 g/L glucose, 0.5 g/L MgSO4·7H2O, 0.5 g/L KH2PO4, and 5 g/L L-phenylalanine (l-Phe), as a sole nitrogen source. Genes positively regulated (5):
ARO10, ARO80, GAT1, ARO9, GAP1

lacZ - wt vs TF mutant (indirect evidence; Palavecino-Ruiz 2017, PMID 29058647). Strain 23344c. Condition: Minimal medium (0.17% Difco yeast nitrogen base,  2% glucose and 10mM proline) after incubation with 0.1mM GABA during 1h . Genes positively regulated (1):
UGA4

lacZ - wt vs TF mutant (indirect evidence; Palavecino-Ruiz 2017, PMID 29058647). Strain 23344c. Condition: wt and DELTAgln3DELTAgat1 cells carrying the Yep-357-UGA4-lacZ plasmid were grown on 10mM proline. Genes negatively regulated (1):
UGA4

lacZ - wt vs TF mutant (indirect evidence; Palavecino-Ruiz 2017, PMID 29058647). Strain 23344c. Condition: wt and DELTAgln3DELTAgat1DELTAleu3 cells carrying the Yep-357-UGA4-lacZ plasmid were grown on 10mM proline and incubated with 0.1mM GABA for 60 min. Genes positively regulated (1):
UGA4

lacZ - wt vs TF mutant (indirect evidence; Palavecino-Ruiz 2017, PMID 29058647). Strain 23344c. Condition: wt and DELTAgat1 cells carrying the Yep-357-UGA4-lacZ plasmid were grown on 10mM proline and incubated with 0.1mM GABA for 60 min. Genes positively regulated (1):
UGA4

lacZ - wt vs TF mutant (indirect evidence; Palavecino-Ruiz 2017, PMID 29058647). Strain 23344c. Condition: wt and DELTAgat1DELTAleu3 cells carrying the Yep-357-UGA4-lacZ plasmid were grown on 10mM proline and incubated with 0.1mM GABA for 60 min. Genes positively regulated (1):
UGA4

RNA-seq - wt vs TF mutant (indirect evidence; Hong 2018, PMID 29620523). Strain FY4. Condition: Cells cultured in ammonium-limited chemostats. Genes negatively regulated (8):
ACL1, LIF1, CPR7, YKL083W, FKS3, AAD14, WSC2, IMP21

RNA-seq - wt vs TF mutant (indirect evidence; Hong 2018, PMID 29620523). Strain FY4. Condition: Cells cultured in ammonium-limited chemostats. Genes positively regulated (6):
HEM13, ATP5, TRP5, HOG1, CIS1, LPX1

GFP - wt vs TF mutant (indirect evidence; Hong 2018, PMID 29620523). Strain FY4. Condition: Cells cultured in ammonium-limited chemostats. Genes negatively regulated (2):
GZF3, MEP2

GFP - wt vs TF mutant (indirect evidence; Hong 2018, PMID 29620523). Strain FY4. Condition: Cells cultured in ammonium-limited chemostats. Genes positively regulated (2):
DAL80, GAP1

GFP - wt vs TF mutant (indirect evidence; Hong 2018, PMID 29620523). Strain FY4. Condition: Cells cultured in ammonium-limited chemostats containing ammonium. Genes positively regulated (2):
DAL80, MEP2

GFP - wt vs TF mutant (indirect evidence; Hong 2018, PMID 29620523). Strain FY4. Condition: Cells cultured in ammonium-limited chemostats containing proline. Genes positively regulated (2):
DAL80, MEP2

GFP reporter (WT vs GAT1(R345G)) (indirect evidence; Hong 2018, PMID 29620523). Strain FY4. Condition: Cells cultured in ammonium-limited chemostats containing ammonium. Genes negatively regulated (1):
MEP2

GFP reporter (WT vs GAT1(R345G)) (indirect evidence; Hong 2018, PMID 29620523). Strain FY4. Condition: Cells cultured in ammonium-limited chemostats containing proline. Genes negatively regulated (1):
MEP2

GFP reporter (WT vs GAT1(W321L)) (indirect evidence; Hong 2018, PMID 29620523). Strain FY4. Condition: Cells cultured in ammonium-limited chemostats containing ammonium. Genes negatively regulated (1):
MEP2

GFP reporter (WT vs GAT1(W321L)) (indirect evidence; Hong 2018, PMID 29620523). Strain FY4. Condition: Cells cultured in ammonium-limited chemostats containing proline. Genes negatively regulated (1):
MEP2

GFP reporter (WT vs GAT1(C331Y)) (indirect evidence; Hong 2018, PMID 29620523). Strain FY4. Condition: Cells cultured in ammonium-limited chemostats containing ammonium. Genes negatively regulated (1):
MEP2

GFP reporter (WT vs GAT1(C331Y)) (indirect evidence; Hong 2018, PMID 29620523). Strain FY4. Condition: Cells cultured in ammonium-limited chemostats containing proline. Genes negatively regulated (1):
MEP2

Barseq after FACS after mRNA FISH (BFF) (indirect evidence; Miller 2018, PMID 29782489). Strain FY4. Condition: 400 microM glutamine added to a culture of yeast cells growing in minimal media containing 800microM proline as a sole nitrogen source. Genes positively regulated (1):
GAP1

Barseq after FACS after mRNA FISH (BFF) (indirect evidence; Miller 2018, PMID 29782489). Strain FY4. Condition: culture of yeast cells growing in minimal media containing 800microM proline as a sole nitrogen source. Genes negatively regulated (1):
GAP1

RT-PCR - wt vs TF mutant (indirect evidence; Zhang 2018, PMID 30246534). Strain BY4741. Condition: DELTAgzf3 vs DELTAgzf3+overIndirect of GAT1 gene: strains were first grown in YNB + ammonium sulfate medium, supplemented with 25 mg/L leucine, 25 mg/L histidine, and 25 mg/L methionine overnight at 30.C, then cells were diluted to A600=0.2 and transferred to YPD medium for 48h. Genes positively regulated (2):
DUR12, DUR3

RT-PCR - wt vs TF mutant (indirect evidence; Zhang 2018, PMID 30246534). Strain BY4741. Condition: wt vs wt-overexpressing truncated Gat1p1-375: Strains were first grown in YNB + ammonium sulfate medium, supplemented with 25 mg/L leucine, 25 mg/L histidine, and 25 mg/L methionine overnight at 30.C, then cells were diluted to A600=0.2 and transferred to YPD medium for 48h. Genes positively regulated (2):
DUR12, DUR3

RT-PCR - wt vs TF mutant (indirect evidence; Zhang 2018, PMID 30246534). Strain BY4741. Condition: wt vs DELTAgzf3-overexpressing truncated Gat1p1-375: Strains were first grown in YNB + ammonium sulfate medium, supplemented with 25 mg/L leucine, 25 mg/L histidine, and 25 mg/L methionine overnight at 30.C, then cells were diluted to A600=0.2 and transferred to YPD medium for 48h. Genes positively regulated (2):
DUR12, DUR3

RT-PCR - wt vs TF mutant (indirect evidence; Zhang 2018, PMID 30246534). Strain BY4741. Condition: wt vs DELTAgln3-overexpressing truncated Gat1p1-375: Strains were first grown in YNB + ammonium sulfate medium, supplemented with 25 mg/L leucine, 25 mg/L histidine, and 25 mg/L methionine overnight at 30.C, then cells were diluted to A600=0.2 and transferred to YPD medium for 48h. Genes negatively regulated (2):
DUR12, DUR3

RT-PCR - wt vs TF mutant (indirect evidence; Zhang 2018, PMID 30246534). Strain BY4741. Condition: wt vs DELTAgat1-overexpressing truncated Gat1p1-375: Strains were first grown in YNB + ammonium sulfate medium, supplemented with 25 mg/L leucine, 25 mg/L histidine, and 25 mg/L methionine overnight at 30.C, then cells were diluted to A600=0.2 and transferred to YPD medium for 48h. Genes negatively regulated (1):
DUR12

RT-PCR - wt vs TF mutant (indirect evidence; Zhang 2018, PMID 30246534). Strain BY4741. Condition: wt vs DELTAdal80-overexpressing truncated Gat1p1-375: Strains were first grown in YNB + ammonium sulfate medium, supplemented with 25 mg/L leucine, 25 mg/L histidine, and 25 mg/L methionine overnight at 30.C, then cells were diluted to A600=0.2 and transferred to YPD medium for 48h. Genes negatively regulated (2):
DUR12, DUR3

RT-PCR - wt vs TF mutant (indirect evidence; Zhang 2018, PMID 30246534). Strain BY4741. Condition: wt vs DELTAgat1-overexpressing truncated Gat1p1-375: Strains were first grown in YNB + ammonium sulfate medium, supplemented with 25 mg/L leucine, 25 mg/L histidine, and 25 mg/L methionine overnight at 30.C, then cells were diluted to A600=0.2 and transferred to YPD medium for 48h. Genes positively regulated (1):
DUR3

RT-PCR - wt vs. TF mutant (indirect evidence; Wang 2020, PMID 33204707). Strain alfa-5. Condition: YPD medium. Genes negatively regulated (3):
AGP1, ARO80, GDH1

RT-PCR - wt vs. TF mutant (indirect evidence; Wang 2020, PMID 33204707). Strain alfa-5. Condition: YPD medium. Genes positively regulated (3):
BAT2, GAD1, BAP2

RT-PCR - wt vs. TF double mutant (indirect evidence; Sato 2021, PMID 33624780). Strain X2180-1B. Condition: Nitrogen starved cells (Cells were grown in YPD medium to an early logarithmic phase. For nitrogen starvation, cells were washed once and further cultured for 6 h in SD-N ((0.17% yeast nitrogen base without amino acids and ammonium sulfate, and 2% glucose)). Genes positively regulated (5):
AVT2, AVT6, AVT7, AVT1, AVT4

RT-PCR - wt vs. TF double mutant (indirect evidence; Sato 2021, PMID 33624780). Strain X2180-1B. Condition: Cells cultured in medium containing SD + Gln (SD-N medium supplemented with 10 mM glutamine) and then further cultured for 6 hour after shifting to SD + Pro (SD-N medium supplemented with 10 mM proline) medium. Genes positively regulated (1):
AVT4

RT-PCR - wt vs. TF mutant (indirect evidence; Wang 2021, PMID 34066902). Strain S17. Condition: Cells cultured at 20 .C in the fermentation medium (12 .P wort) for 36 h. Genes positively regulated (3):
ARO10, ARO9, GAP1

Northern blot - wt vs TF double mutant (indirect evidence; PMID 36960709). Strain TCY36. Condition: Wickerhams’s minimal medium with glutamate as nitrogen source + Rapamycin. Genes positively regulated (2):
UGA1, DAL5

Northern blot - wt vs TF double mutant (indirect evidence; PMID 36960709). Strain TCY36. Condition: Wickerhams’s minimal medium with proline as nitrogen source + Rapamycin. Genes positively regulated (2):
UGA1, DAL5

Northern blot - wt vs TF double mutant (indirect evidence; PMID 36960709). Strain TCY36. Condition: Wickerhams’s minimal medium + Rapamycin. Genes positively regulated (1):
DAL5

Northern blot - wt vs TF double mutant (indirect evidence; PMID 36960709). Strain TCY36. Condition: Wickerhams’s minimal medium with proline as nitrogen source. Genes positively regulated (1):
DAL5

RT-PCR - wt vs TF mutant (indirect evidence; PMID 37357465). Strain S288C. Condition: YNB medium. Genes positively regulated (2):
DAL5, GAP1

RT-PCR - wt vs TF mutant (indirect evidence; PMID 37357465). Strain S288C. Condition: YNB medium + L-Methionine sulfoximine. Genes positively regulated (1):
DAL5

RT-PCR - wt vs TF mutant (indirect evidence; PMID 37357465). Strain S288C. Condition: YNB medium - proline as sole nitrogen source. Genes positively regulated (1):
DAL5

RT-PCR - wt vs TF mutant (indirect evidence; PMID 37357465). Strain S288C. Condition: YNB medium + Rapamycin. Genes positively regulated (1):
DAL5

RT-PCR - wt vs TF mutant (indirect evidence; PMID 37357465). Strain S288C. Condition: YNB medium. Genes negatively regulated (1):
MEP2

RT-PCR - wt vs TF mutant (indirect evidence; PMID 37357465). Strain S288C. Condition: YNB medium + L-Methionine sulfoximine. Genes negatively regulated (1):
MEP2

RT-PCR - wt vs TF mutant (indirect evidence; PMID 37357465). Strain S288C. Condition: YNB medium + Rapamycin. Genes negatively regulated (1):
MEP2

lacZ - wt vs TF mutant (indirect evidence; Stanbrough 1995, PMID 7568152). Strain S288c. Condition: cells grown on urea as nitrogen source. Genes positively regulated (2):
GAP1, GLN1

lacZ - wt vs TF mutant (indirect evidence; Stanbrough 1995, PMID 7798155). Strain S288c. Condition: urea. Genes positively regulated (1):
GAP1

Northern blot - wt vs TF mutant (indirect evidence; Coffman 1996, PMID 8622686). Strain TCY1. Condition: Wickerham's minimal medium + proline. Genes positively regulated (3):
UGA4, DAL5, GAP1

Northern blot - wt vs TF mutant (indirect evidence; Coffman 1996, PMID 8622686). Strain TCY1. Condition: Wickerham's minimal medium + GABA. Genes positively regulated (1):
PUT1

lacZ - wt vs TF mutant (indirect evidence; Stanbrough 1996, PMID 8636059). Strain S288c. Condition: urea as N source. Genes positively regulated (1):
GAP1

Northern blot - wt vs TF mutant (indirect evidence; Smart 1996, PMID 8816501). Strain TCY1. Condition: Wickerham's minimal medium + proline. Genes positively regulated (1):
CAR1

lacZ - wt vs TF mutant (indirect evidence; Soussi-Boudekou 1997, PMID 9106207). Strain SIGMA1278b. Condition: Minimal medium + NH4+. Genes positively regulated (2):
DAL80, GAP1

lacZ - wt vs TF mutant (indirect evidence; Soussi-Boudekou 1997, PMID 9106207). Strain SIGMA1278b. Condition: Minimal medium + proline. Genes positively regulated (1):
DAL80

lacZ - wt vs TF mutant (indirect evidence; Soussi-Boudekou 1997, PMID 9106207). Strain SIGMA1278b. Condition: Minimal medium + glutamine. Genes positively regulated (1):
GAP1

lacZ - wt vs TF mutant (indirect evidence; Coffman 1997, PMID 9171383). Strain TCY1. Condition: Minimal medium + proline. Genes negatively regulated (1):
DAL3

Northern blot - wt vs TF mutant (indirect evidence; Coffman 1997, PMID 9171383). Strain TCY1. Condition: Minimal medium + proline. Genes positively regulated (2):
GZF3, DAL80

lacZ - wt vs TF mutant (indirect evidence; Coffman 1997, PMID 9171383). Strain TCY1. Condition: Minimal medium + proline. Genes positively regulated (1):
DAL80

lacZ - wt vs TF mutant (indirect evidence; Rowen 1997, PMID 9171427). Strain TCY1. Condition: Minimal medium + proline. Genes negatively regulated (1):
GAT1

lacZ - wt vs TF mutant (indirect evidence; Marini 1997, PMID 9234685). Strain S288c. Condition: 0,1% Glutamate (nitrogen source). Genes negatively regulated (1):
MEP1

lacZ - wt vs TF mutant (indirect evidence; Marini 1997, PMID 9234685). Strain S288c. Condition: 20mM Ammonium 0,1% glutamine(nitrogen source). Genes negatively regulated (2):
MEP2, MEP3

Northern blot - wt vs TF mutant (indirect evidence; Coffman 1997, PMID 9287023). Strain TCY1. Condition: Minimal medium + proline. Genes positively regulated (1):
CPS1

RNA-seq analysis - WT vs TF Mutant (indirect evidence; Hong 2018, PMID 29620523). Strain FY4. Condition: Early first acidic phase (day 4): Giant colonies grown on GM solid agar (1% yeast extract, 3% glycerol, 2% agar, 30 mM CaCl2) at room temperature; colonies harvested at day 4, corresponding to the early first acidic phase. Genes regulated, sign not stated (2605):
SEO1, YAL064W-B, FLO9, PBY1, YBR096W, SIF2, YMC2, VID24, AIM3, CMD1, ALG1, YSA1, LYS2, YBR116C, TKL2, TEF2, MUD1, CBP6, GRS1, TPS1, AGP2, ATG42, IRA1, MAK5, SUP45,
ADH5, RTC2, YSW1, ARA1, TBS1, APD1, SPP381, RPB5, CNS1, SLI15, TOS1, EXO5, ARL1, TYR1, PEX32, SSE2, NPL4, SMY2, DTR1, RPS6B, YPC1, YBR184W, MBA1, GDT1, NTC20,
RPS9B, RPL21A, MED8, AIM4, KTR4, DER1, MCM7, DUR12, NGR1, MET8, SDS24, PYC2, PCS60, TDP1, YBR225W, ROT2, OM14, ABD1, AAG1, THI2, VVS1, ENP1, HIS7, SPO23, DUT1,
MTC4, POP4, YPT10, REI1, SDH8, BIT2, EFM2, UBX7, DPB3, SAF1, DUG2, SSH1, HAB1, YBR287W, SNF5, CTP1, YBR292C, VBA2, SUL1, MAL33, KRR1, MIC10, PRD1, SPB1, PBN1,
MGR1, GLK1, GID7, SRO9, GFD2, GRX1, LSB5, STE50, HIS4, RNQ1, FUS1, HBN1, FRM2, AGP1, DCC1, STP22, YCL002C, RER1, YCR001W, CDC10, YCP4, CIT2, YCR006C, RVS161, ADY2,
ADP1, POL4, RBP95, HTL1, HSP30, PMP1, RIM1, SYP1, BPH1, ELO2, RRP43, RBK1, YCR043C, BUD23, THR4, CTR86, PWP2, YIH1, TVS1, ATG15, CPR4, RSA4, ERS1, FUB1, PTC6,
ABP1, YCR090C, KIN82, MSH3, CDC39, OCA4, HMRA1, YCR101C, ADH7, ADY3, GUD1, AIM6, PHO13, YPD1, OST4, PTP1, SSB1, HBT1, FMP45, CDC13, DTD1, RRI1, NOP6, SHR3, NHP2,
GLE1, YCX1, HEM3, RTN2, TRM8, YDL199C, GGC1, YDL196W, SEC31, ARF1, YDL185C-A, MRX19, INH1, DLD2, GID12, GLT1, UGA3, UGX2, NRP1, MSH5, SAS10, RPC53, NOP14, YDL144C, SCM3,
STF1, VCX1, PCL2, CDC48, YDL124W, UBP1, EXP1, YFH1, ATG20, TRM3, TMA17, YDL109C, KIN28, QRI1, DUN1, BUG1, RPN6, SRP14, RAM1, NUR1, LUC7, NDE2, SUB2, RPS16B, RPL13A,
MDH3, VAM6, RXT3, RPL31A, AHK1, BDF2, COX9, PEX19, UBC9, SYO1, YDL062W, TSR1, RAD59, USO1, PSA1, LHP1, NPC2, MRP10, MTF2, PRP11, PRM7, PUS9, DBP10, ARP2, MRX9,
RTK1, DIA3, YDL023C, GPD1, GPM2, OSH2, TSC13, NOP1, SLX5, APC11, ATP16, NTH1, RCR2, TRP1, GAL3, RPL4B, KCS1, DAS2, FAL1, SES1, RPS11A, NSI1, YDR029W, PST2, MRH1,
LYS14, KRS1, ENA1, RSM10, RPC11, PST1, UBC5, MAK21, YDR061W, RTR2, OCA6, DOS2, FMP16, PAA1, TPS2, PPH3, SED1, SHU2, VPS41, STN1, RRP8, AFR1, RRP1, VTC5, ILT1,
RLI1, GIS1, BMH2, TVP15, ARX1, TMN2, YDR109C, FOB1, TMA64, APC4, VBA4, TRM1, KIN1, ECM18, ARO1, FIN1, YDR133C, PEX7, TAF12, SWI5, EKI1, KGD2, GIR2, YDR154C, RPA14,
YDR157W, SAC3, ACL4, NBP2, TRM82, SEC5, STB3, HSP42, HMO1, RSM24, SDH4, CSN9, NVJ3, SCC2, CDC1, PLP1, ATC1, MSS116, CBS2, SPC19, COQ4, MSC2, GCD6, TCP1, AHA1,
ADR1, MFB1, GTB1, CRF1, ADK1, PCF11, IVY1, COX20, HEM1, RTN1, PRP42, AMD2, PEX5, MNN10, TRS23, MET32, CHL4, RKM4, HSP78, SWM1, YDR262W, DIN7, PEX10, GLO2, MTH1,
RNH202, RRP45, PHM6, GCN2, MGP12, NSE3, SRP101, HDA2, SUR2, BFR2, PRO1, GPI11, CPR5, SSF2, PIB1, ASP1, TIM11, UTP4, YSP2, SKP1, PEX3, UBX5, YDR341C, HXT3, SVF1,
